Ferroptosis in Cardiovascular Diseases: Current Status, Challenges, and Future Perspectives
Ferroptosis in Cardiovascular Diseases: Current Status, Challenges, and Future Perspectives. Yi Guo, et al. Biomolecules. 2022 Mar;12(3):390. PMC8945958, F1

Regulatory pathways of ferroptosis. Ferroptosis is an iron-dependent, new kind of cell death. Regulatory pathways are complex, which can mainly be divided into several parts: iron metabolism; lipid peroxidation; Xc-GSH-GPX4 pathway; FSP1–CoQ10–NAD(P)H pathway; GCH1–BH4–DHFR pathway. Mitochondria and energy stress also play an important role. Abbreviations: BACH1: BTB domain and CNC homolog 1; Fth1: ferritin heavy chain 1; Ftl1: ferritin light chain 1; NCOA4: nuclear receptor coactivator 4; Hmox1: heme oxygenase-1; Keap1: Kelch-like ECH associated protein 1; Nrf2: nuclear factor erythroid 2-related factor 2; PE: phosphatidyl ethanolamine; PUFA: poly-unsaturated fatty acid; PUFA-PE: poly-unsaturated fatty acid-phosphatidyl ethanolamine; Sp1: special protein 1; ACSL4: acyl-CoA synthetase long-chain family member 4; LPCAT3: lysophosphatidylcholine acyltransferase 3; LOX: lipoxygenase; ACC: acetyl-CoA carboxylase; AMPK: AMP-activated protein kinase; BECN1: beclin 1; SLC7A11: subunit solute carrier family 7 member 11; SLC3A2: solute carrier family 3 member 2; Glu: glutamate; Gly: glycine; GSH: glutathione; GSSG: oxidized glutathione; GPX4: glutathione peroxidase 4; GCH1: guanosine triphosphate cyclohydrolase 1; GTP: guanosine triphosphate; BH4: tetrahydrobiopterin; BH2: dihydrobiopterin; DHFR: dihydrofolate reductase; DHODH: dihydroorotate dehydrogenase; VDACs: voltage-dependent anion channels; FSP1: ferroptosis suppressor protein1.

Automatic matches of the figure's words to Homo sapiens gene names (unchecked): SP1, ACSL4, LPCAT3, KEAP1, HMOX1, LOX, BECN1, SLC7A11, SLC3A2, DHFR, GCH1
Automatic matches of the figure's words to Mus musculus gene names (unchecked): Sp1, Acsl4, Lpcat3, Keap1, Acc, Hmox1, Lox, Becn1, Slc7a11, Slc3a2, H2, Dhfr, Gch1
